MNXR205555: reaction in the MetaNetX namespace

Reaction: Phosphatidylcholine (MNXM1564056) [side 1] = Phosphatidylcholine (MNXM1564056) [side 2]
Mass and charge balanced. Transport between compartments.
Compounds:
- Phosphatidylcholine (MNXM1564056; vmhM:pchol_hs), C10H18NO8P*2, charge 0, SMILES [*]C(=O)OCC(COP(=O)([O-])OCC[N+](C)(C)C)OC([*])=O

The same reaction in each source database:
- VMH HMR_5251: Phosphatidylcholine [lysosome] => Phosphatidylcholine [endoplasmic reticulum]
- VMH PCHOLHSTDe: Phosphatidylcholine [cytosol] => Phosphatidylcholine [extracellular]
- VMH PCHOL_HSter: Phosphatidylcholine [cytosol] => Phosphatidylcholine [endoplasmic reticulum]
- VMH PCHOL_HStg: Phosphatidylcholine [cytosol] => Phosphatidylcholine [Golgi]
- VMH PCHOL_HStn: Phosphatidylcholine [cytosol] => Phosphatidylcholine [nucleus]
